Pathway figure: Component–target–pathway network of the Dendrobium officinale extract
Paper: Mechanistic Elucidation of the Anti-Ageing Effects of Dendrobium officinale via Network Pharmacology and Experimental Validation. Zhilin Chen, et al. Foods. 2025 Oct;14(19). PMC12523731, F6
Candidate Homo sapiens genes, from OCR of the figure and alias matching: ABCB1, ACE, ABCG2, ALOX15, ALOX12, APP, CD38, ACHE, ADORA1, ADRA2A, ADORA2A, ADRA2C, ALDH2, AR, BCL2, CAT, CA12, CA3, CA4, CA6, CBR1, CDK1, CFTR, CDC25A, DRD4, EGFR, CNR1, CSNK2A1, CYP1A2, CYP17A1, CYP1B1, CYP19A1, EP300, ESRRA, ESR2, FBP1, FGF1, FGF2, FHIT, FLT3, FAAH, FABP1, GAPDH, G6PD, CHRM2, DRD2, FABP3, CHRM3, GRIK2, GRM2, GRM1, GRM3, HPSE, HSD11B1, HSP90AA1, HSPA5, HSD17B3, HSD17B2, HTR6, HTR7, ITGAL, NAE1, MMP9, LCK, LTA4H, PGR, PFKFB3, PTGES, PTGER4, PTGER2, PTGER3, MAOB, MAPK1, NTRK2, NR1H3, NR3C1, MCL1, MAPK3, PIM1, POLB, PPARD, PPARA, PPARG, PREP, PTGFR, SCD, SIGMAR1, SIRT1, PTPN1, PTGIR, PTGS2, PTGS1, SPHK1, RELA, PTPN11, SSTR2, MMP13, MMP2, OPRM1, PARP1, PDE4D, PDE4B, PRKCH, REN, SSTR3, SSTR4, SYK, TBXAS1, TERT, TNF, TRPV1, TYMS, VEGFA

Caption: Component–target–pathway network of the Dendrobium officinale extract. Lilac oval nodes represent the component, orange small diamonds represent the targets, and blue nodes represent the pathways
